Pathway figure: Metabolic pathway of vicagrel in healthy Chinese male subjects
Paper: Pharmacokinetics, mass balance, and metabolism of [14C]vicagrel, a novel irreversible P2Y12 inhibitor in humans. Yuan-dong Zheng, et al. Acta Pharmacol Sin. 2021 Sep;42(9):1535-1546. PMC8379165, F6

Caption: GluA glucuronic acid, MPB derivation reagent (2-bromo-3′-methoxyacetophenone).
